One subsystem of Koduru2022 - Lactobacillus casei LC5 (BioModels MODEL2210190003), a genome-scale metabolic model of Lacticaseibacillus casei: 16 reactions and 13 genes.

1. D-alanyl-aminopeptidase, EC 3.4.17.14
   D Alanyl D alanine + H2O → 2 D-Alanine  (cytosol)
   Genes: COBRAProtein85 or COBRAProtein86

2. D-alanyl-D-alanine carboxypeptidase, EC 3.4.17.8
   H2O + UDP-N-acetylmuramoyl-L-alanyl-D-glutamyl-meso-2,6-diaminopimeloyl-D-alanyl-D-alanine ⇌ D-Alanine + UDP-N-acetylmuramoyl-L-alanyl-D-gamma-glutamyl-meso-2,6-diaminopimelate-D-alanine  (cytosol)
   Genes: COBRAProtein570

3. UDP-N-acetylmuramoyl-L-alanyl-D-glutamate-lysine synthetase (alpha-glutamate), EC 6.3.2.7
   ATP + L-Lysine + UDP-N-acetylmuramoyl-L-alanyl-D-glutamate → ADP + 2 H+ + Phosphate + UDP-N-acetylmuramoyl-L-alanyl-D-glutamyl-L-lysine  (cytosol)
   Genes: COBRAProtein509

4. UDP N acetylmuramoyl L alanyl D glutamyl L lysyl D alanyl D alanine synthetase alpha glutamate, EC 6.3.2.10
   D Alanyl D alanine + ATP + UDP-N-acetylmuramoyl-L-alanyl-D-glutamyl-L-lysine → ADP + Phosphate + UDP-N-acetylmuramoyl-L-alanyl-D-glutamyl-L-lysy-D-alanyl-D-alanine  (cytosol)
   Genes: COBRAProtein521

5. phospho N acetylmuramoyl pentapeptide transferase alpha glutamate, EC 2.7.8.13
   UDP-N-acetylmuramoyl-L-alanyl-D-glutamyl-L-lysy-D-alanyl-D-alanine + Undecaprenyl phosphate → Undecaprenyl diphospho N acetylmuramoyl L alanyl D glutamyl L lysyl D alanyl D alanine + UMP  (cytosol)

6. UDP N acetylglucosamine N acetylmuramyl pentapeptide pyrophosphoryl undecaprenol N acetylglucosamine transferase, EC 2.4.1.227
   Undecaprenyl diphospho N acetylmuramoyl L alanyl D glutamyl L lysyl D alanyl D alanine + UDP-N-acetyl-D-glucosamine → H+ + Undecaprenyl diphospho N acetylmuramoyl N acetylglucosamine L alanyl D glutamyl L lysyl D alanyl D alanine + UDP  (cytosol)
   Genes: COBRAProtein512

7. peptidoglycan glycosyltransferase, EC 2.4.1.129
   Undecaprenyl diphospho N acetylmuramoyl N acetylglucosamine L alanyl D glutamyl L lysyl D alanyl D alanine → peptido_LCA + Undecaprenyl diphosphate  (cytosol)
   Genes: (COBRAProtein24 and COBRAProtein26 and COBRAProtein23) or (COBRAProtein24 and COBRAProtein26 and COBRAProtein25)

8. undecaprenyl-diphosphatase, EC 3.6.1.27
   H2O + Undecaprenyl diphosphate → H+ + Phosphate + Undecaprenyl phosphate  (cytosol)

9. phospho-N-acetylmuramoyl-pentapeptide-transferase (meso-2, EC 2.7.8.13
   Undecaprenyl phosphate + UDP-N-acetylmuramoyl-L-alanyl-D-glutamyl-meso-2,6-diaminopimeloyl-D-alanyl-D-lactate → Undecaprenyl-diphospho-N-acetylmuramoyl-L-alanyl-D-glutamyl-meso-2,6-diaminopimeloyl-D-alanyl-D-lactate + UMP  (cytosol)
   Genes: COBRAProtein398

10. UDP-N-acetylglucosamine-N-acetylmuramyl-(pentapeptide)pyrophosphoryl-undecaprenol N-acetylglucosamine transferase, EC 2.4.1.227
   UDP-N-acetyl-D-glucosamine + Undecaprenyl-diphospho-N-acetylmuramoyl-L-alanyl-D-glutamyl-meso-2,6-diaminopimeloyl-D-alanyl-D-lactate → H+ + Undecaprenyl-diphospho-N-acetylmuramoyl-(N-acetylglucosamine)-L-alanyl-D-glutamyl-meso-2,6-diaminopimeloyl-D-alanyl-D-lactate + UDP  (cytosol)
   Genes: COBRAProtein512

11. peptidoglycan glycosyltransferase, EC 2.4.1.129
   Undecaprenyl-diphospho-N-acetylmuramoyl-(N-acetylglucosamine)-L-alanyl-D-glutamyl-meso-2,6-diaminopimeloyl-D-alanyl-D-lactate → peptidoglycan with D-lac as C-terminal residue to form pentadepsipeptide + Undecaprenyl diphosphate  (cytosol)
   Genes: (COBRAProtein24 and COBRAProtein26 and COBRAProtein23) or (COBRAProtein24 and COBRAProtein26 and COBRAProtein25)

12. UDP-N-acetylglucosamine 1-carboxyvinyltransferase, EC 2.5.1.7
   Phosphoenolpyruvate + UDP-N-acetyl-D-glucosamine → Phosphate + UDP-N-acetyl-3-O-(1-carboxyvinyl)-D-glucosamine  (cytosol)
   Genes: COBRAProtein511

13. undecaprenyldiphospho-muramoylpentapeptide beta-N-acetylglucosaminyltransferase, EC 2.4.1.227
   Undecaprenyl-diphospho-N-acetylmuramoyl-L-alanyl-gamma-D-glutamyl-L-lysyl-D-alanyl-D-alanine + UDP-N-acetyl-D-glucosamine → H+ + Undecaprenyl-diphospho-N-acetylmuramoyl-(N-acetylglucosamine)-L-alanyl-gamma-D-glutamyl-L-lysyl-D-alanyl-D-alanine + UDP  (cytosol)
   Genes: COBRAProtein512

14. UDP-N-acetylmuramoyl-L-alanyl-D-glutamyl-L-lysine:alanyl-D-alanine ligase (ADP-forming), EC 6.3.2.10
   D Alanyl D alanine + ATP + UDP-N-acetylmuramoyl-L-alanyl-gamma-D-glutamyl-L-lysine → ADP + H+ + Phosphate + UDP-N-acetylmuramoyl-L-alanyl-gamma-D-glutamyl-L-lysyl-D-alanyl-D-alanine  (cytosol)
   Genes: COBRAProtein521

15. serine-type D-Ala-D-Ala carboxypeptidase, EC 3.4.16.4
   H2O + peptido1_LCA → D-Alanine + peptido_LCA  (cytosol)
   Genes: COBRAProtein570

16. undecaprenol kinase
   ATP + Undecaprenol → ADP + H+ + Undecaprenyl phosphate  (cytosol)
   Genes: COBRAProtein21

Genes: COBRAProtein24, COBRAProtein26, COBRAProtein23, COBRAProtein25, COBRAProtein85, COBRAProtein86, COBRAProtein398, COBRAProtein509, COBRAProtein511, COBRAProtein512, COBRAProtein521, COBRAProtein570, COBRAProtein21

Subsystem: Peptidoglycan biosynthesis